Glycocholic Acid (part 4 of 11)
Homo sapiens, Comparative Toxicogenomics Database, MeSH D006000

- [Glycochenodeoxycholic Acid co-treated with Deoxycholic Acid co-treated with Chenodeoxycholic Acid co-treated with Glycodeoxycholic Acid co-treated with Glycocholic Acid co-treated with Cyclosporine] results in decreased expression of CYP2C19 mRNA (PMID 33819548)
- [Glycochenodeoxycholic Acid co-treated with Deoxycholic Acid co-treated with Chenodeoxycholic Acid co-treated with Glycodeoxycholic Acid co-treated with Glycocholic Acid co-treated with nefazodone] results in decreased expression of CYP2C19 mRNA (PMID 33819548)
- [Glycochenodeoxycholic Acid co-treated with Deoxycholic Acid co-treated with Chenodeoxycholic Acid co-treated with Glycodeoxycholic Acid co-treated with Glycocholic Acid] results in decreased expression of CYP2C19 mRNA (PMID 33819548)
- [Acetaminophen co-treated with Glycochenodeoxycholic Acid co-treated with Deoxycholic Acid co-treated with Chenodeoxycholic Acid co-treated with Glycodeoxycholic Acid co-treated with Glycocholic Acid] results in decreased expression of CYP2C8 mRNA (PMID 34589561)
- [Glycochenodeoxycholic Acid co-treated with Deoxycholic Acid co-treated with Chenodeoxycholic Acid co-treated with Glycodeoxycholic Acid co-treated with Glycocholic Acid co-treated with 6-hydroxy-5-((p- sulfophenyl)azo)-2-naphthalenesulfonic acid disodium salt] results in decreased expression of CYP2C8 mRNA (PMID 33819548)
- [Glycochenodeoxycholic Acid co-treated with Deoxycholic Acid co-treated with Chenodeoxycholic Acid co-treated with Glycodeoxycholic Acid co-treated with Glycocholic Acid co-treated with Acetaminophen] results in decreased expression of CYP2C8 mRNA (PMID 33819548)
- [Tartrazine co-treated with Glycochenodeoxycholic Acid co-treated with Deoxycholic Acid co-treated with Chenodeoxycholic Acid co-treated with Glycodeoxycholic Acid co-treated with Glycocholic Acid] results in decreased expression of CYP2C8 mRNA (PMID 34589561)
- [Glycochenodeoxycholic Acid co-treated with Deoxycholic Acid co-treated with Chenodeoxycholic Acid co-treated with Glycodeoxycholic Acid co-treated with Glycocholic Acid co-treated with 6-hydroxy-5-((p- sulfophenyl)azo)-2-naphthalenesulfonic acid disodium salt] results in decreased expression of CYP2C9 mRNA (PMID 33819548)
- [Glycochenodeoxycholic Acid co-treated with Deoxycholic Acid co-treated with Chenodeoxycholic Acid co-treated with Glycodeoxycholic Acid co-treated with Glycocholic Acid co-treated with Acetaminophen] results in decreased expression of CYP2C9 mRNA (PMID 33819548)
- [Glycochenodeoxycholic Acid co-treated with Deoxycholic Acid co-treated with Chenodeoxycholic Acid co-treated with Glycodeoxycholic Acid co-treated with Glycocholic Acid co-treated with Atazanavir Sulfate] results in decreased expression of CYP2C9 mRNA (PMID 33819548)
- [Glycochenodeoxycholic Acid co-treated with Deoxycholic Acid co-treated with Chenodeoxycholic Acid co-treated with Glycodeoxycholic Acid co-treated with Glycocholic Acid co-treated with Cyclosporine] results in decreased expression of CYP2C9 mRNA (PMID 33819548)
- [Glycochenodeoxycholic Acid co-treated with Deoxycholic Acid co-treated with Chenodeoxycholic Acid co-treated with Glycodeoxycholic Acid co-treated with Glycocholic Acid co-treated with nefazodone] results in decreased expression of CYP2C9 mRNA (PMID 33819548)
- [Glycochenodeoxycholic Acid co-treated with Deoxycholic Acid co-treated with Chenodeoxycholic Acid co-treated with Glycodeoxycholic Acid co-treated with Glycocholic Acid co-treated with Tartrazine] results in decreased expression of CYP2C9 mRNA (PMID 33819548)
- [Tartrazine co-treated with Glycochenodeoxycholic Acid co-treated with Deoxycholic Acid co-treated with Chenodeoxycholic Acid co-treated with Glycodeoxycholic Acid co-treated with Glycocholic Acid] results in decreased expression of CYP2C9 mRNA (PMID 34589561)
- [6-hydroxy-5-((p- sulfophenyl)azo)-2-naphthalenesulfonic acid disodium salt co-treated with Glycochenodeoxycholic Acid co-treated with Deoxycholic Acid co-treated with Chenodeoxycholic Acid co-treated with Glycodeoxycholic Acid co-treated with Glycocholic Acid] results in decreased expression of CYP2E1 mRNA (PMID 34589561)
- [Acetaminophen co-treated with Glycochenodeoxycholic Acid co-treated with Deoxycholic Acid co-treated with Chenodeoxycholic Acid co-treated with Glycodeoxycholic Acid co-treated with Glycocholic Acid] results in decreased expression of CYP2E1 mRNA (PMID 34589561)
- [Glycochenodeoxycholic Acid co-treated with Deoxycholic Acid co-treated with Chenodeoxycholic Acid co-treated with Glycodeoxycholic Acid co-treated with Glycocholic Acid] results in decreased expression of CYP2E1 mRNA (PMID 34589561)
- [Tartrazine co-treated with Glycochenodeoxycholic Acid co-treated with Deoxycholic Acid co-treated with Chenodeoxycholic Acid co-treated with Glycodeoxycholic Acid co-treated with Glycocholic Acid] results in decreased expression of CYP2E1 mRNA (PMID 34589561)
- [Triclosan co-treated with Glycochenodeoxycholic Acid co-treated with Deoxycholic Acid co-treated with Chenodeoxycholic Acid co-treated with Glycodeoxycholic Acid co-treated with Glycocholic Acid] results in decreased expression of CYP2E1 mRNA (PMID 34589561)
- [Atazanavir Sulfate co-treated with Glycochenodeoxycholic Acid co-treated with Deoxycholic Acid co-treated with Chenodeoxycholic Acid co-treated with Glycodeoxycholic Acid co-treated with Glycocholic Acid] results in decreased expression of CYP3A4 mRNA (PMID 32152650)
- [Cyclosporine co-treated with Glycochenodeoxycholic Acid co-treated with Deoxycholic Acid co-treated with Chenodeoxycholic Acid co-treated with Glycodeoxycholic Acid co-treated with Glycocholic Acid] results in decreased expression of CYP3A4 mRNA (PMID 32152650)
- [Glycochenodeoxycholic Acid co-treated with Deoxycholic Acid co-treated with Chenodeoxycholic Acid co-treated with Glycodeoxycholic Acid co-treated with Glycocholic Acid co-treated with Acetaminophen] results in decreased expression of CYP3A4 mRNA (PMID 33819548)
- [Glycochenodeoxycholic Acid co-treated with Deoxycholic Acid co-treated with Chenodeoxycholic Acid co-treated with Glycodeoxycholic Acid co-treated with Glycocholic Acid co-treated with Tartrazine] results in decreased expression of CYP3A4 mRNA (PMID 33819548)
- [nefazodone co-treated with Glycochenodeoxycholic Acid co-treated with Deoxycholic Acid co-treated with Chenodeoxycholic Acid co-treated with Glycodeoxycholic Acid co-treated with Glycocholic Acid] results in decreased expression of CYP3A4 mRNA (PMID 32152650)
- [Glycochenodeoxycholic Acid co-treated with Deoxycholic Acid co-treated with Chenodeoxycholic Acid co-treated with Glycodeoxycholic Acid co-treated with Glycocholic Acid co-treated with Acetaminophen] results in decreased expression of CYP3A5 mRNA (PMID 33819548)
- [Glycochenodeoxycholic Acid co-treated with Deoxycholic Acid co-treated with Chenodeoxycholic Acid co-treated with Glycodeoxycholic Acid co-treated with Glycocholic Acid co-treated with Atazanavir Sulfate] results in decreased expression of CYP3A5 mRNA (PMID 33819548)
- [Glycochenodeoxycholic Acid co-treated with Deoxycholic Acid co-treated with Chenodeoxycholic Acid co-treated with Glycodeoxycholic Acid co-treated with Glycocholic Acid co-treated with Cyclosporine] results in decreased expression of CYP3A5 mRNA (PMID 33819548)
- [Glycochenodeoxycholic Acid co-treated with Deoxycholic Acid co-treated with Chenodeoxycholic Acid co-treated with Glycodeoxycholic Acid co-treated with Glycocholic Acid co-treated with Tartrazine] results in decreased expression of CYP3A5 mRNA (PMID 33819548)
- [Glycochenodeoxycholic Acid co-treated with Deoxycholic Acid co-treated with Chenodeoxycholic Acid co-treated with Glycodeoxycholic Acid co-treated with Glycocholic Acid] results in decreased expression of CYP3A5 mRNA (PMID 33819548)
- [Tartrazine co-treated with Glycochenodeoxycholic Acid co-treated with Deoxycholic Acid co-treated with Chenodeoxycholic Acid co-treated with Glycodeoxycholic Acid co-treated with Glycocholic Acid] results in decreased expression of CYP4A11 mRNA (PMID 34589561)
- [6-hydroxy-5-((p- sulfophenyl)azo)-2-naphthalenesulfonic acid disodium salt co-treated with Glycochenodeoxycholic Acid co-treated with Deoxycholic Acid co-treated with Chenodeoxycholic Acid co-treated with Glycodeoxycholic Acid co-treated with Glycocholic Acid] results in decreased expression of CYP7A1 mRNA (PMID 34589561)
- [Acetaminophen co-treated with Glycochenodeoxycholic Acid co-treated with Deoxycholic Acid co-treated with Chenodeoxycholic Acid co-treated with Glycodeoxycholic Acid co-treated with Glycocholic Acid] results in decreased expression of CYP7A1 mRNA (PMID 34589561)
- [Atazanavir Sulfate co-treated with Glycochenodeoxycholic Acid co-treated with Deoxycholic Acid co-treated with Chenodeoxycholic Acid co-treated with Glycodeoxycholic Acid co-treated with Glycocholic Acid] results in decreased expression of CYP7A1 mRNA (PMID 32152650)
- [Cyclosporine co-treated with Glycochenodeoxycholic Acid co-treated with Deoxycholic Acid co-treated with Chenodeoxycholic Acid co-treated with Glycodeoxycholic Acid co-treated with Glycocholic Acid] results in decreased expression of CYP7A1 mRNA (PMID 32152650)
- [Glycochenodeoxycholic Acid co-treated with Chenodeoxycholic Acid co-treated with Deoxycholic Acid co-treated with Glycodeoxycholic Acid co-treated with Glycocholic Acid] results in decreased expression of CYP7A1 mRNA (PMID 32152650)
- [Glycochenodeoxycholic Acid co-treated with Deoxycholic Acid co-treated with Chenodeoxycholic Acid co-treated with Glycodeoxycholic Acid co-treated with Glycocholic Acid co-treated with 6-hydroxy-5-((p- sulfophenyl)azo)-2-naphthalenesulfonic acid disodium salt] results in decreased expression of CYP7A1 mRNA (PMID 33819548)
- [Glycochenodeoxycholic Acid co-treated with Deoxycholic Acid co-treated with Chenodeoxycholic Acid co-treated with Glycodeoxycholic Acid co-treated with Glycocholic Acid co-treated with Acetaminophen] results in decreased expression of CYP7A1 mRNA (PMID 33819548)
- [Glycochenodeoxycholic Acid co-treated with Deoxycholic Acid co-treated with Chenodeoxycholic Acid co-treated with Glycodeoxycholic Acid co-treated with Glycocholic Acid co-treated with Tartrazine] results in decreased expression of CYP7A1 mRNA (PMID 33819548)
- [Glycochenodeoxycholic Acid co-treated with Deoxycholic Acid co-treated with Chenodeoxycholic Acid co-treated with Glycodeoxycholic Acid co-treated with Glycocholic Acid co-treated with Triclosan] results in decreased expression of CYP7A1 mRNA (PMID 33819548)
- [Glycochenodeoxycholic Acid co-treated with Deoxycholic Acid co-treated with Chenodeoxycholic Acid co-treated with Glycodeoxycholic Acid co-treated with Glycocholic Acid] results in decreased expression of CYP7A1 mRNA (PMID 33819548, 34589561)
- [nefazodone co-treated with Glycochenodeoxycholic Acid co-treated with Deoxycholic Acid co-treated with Chenodeoxycholic Acid co-treated with Glycodeoxycholic Acid co-treated with Glycocholic Acid] results in decreased expression of CYP7A1 mRNA (PMID 32152650)
- [Tartrazine co-treated with Glycochenodeoxycholic Acid co-treated with Deoxycholic Acid co-treated with Chenodeoxycholic Acid co-treated with Glycodeoxycholic Acid co-treated with Glycocholic Acid] results in decreased expression of CYP7A1 mRNA (PMID 34589561)
- [Triclosan co-treated with Glycochenodeoxycholic Acid co-treated with Deoxycholic Acid co-treated with Chenodeoxycholic Acid co-treated with Glycodeoxycholic Acid co-treated with Glycocholic Acid] results in decreased expression of CYP7A1 mRNA (PMID 34589561)
- [Glycochenodeoxycholic Acid co-treated with Deoxycholic Acid co-treated with Chenodeoxycholic Acid co-treated with Glycodeoxycholic Acid co-treated with Glycocholic Acid co-treated with 6-hydroxy-5-((p- sulfophenyl)azo)-2-naphthalenesulfonic acid disodium salt] results in decreased expression of CYP7B1 mRNA (PMID 33819548)
- [Glycochenodeoxycholic Acid co-treated with Deoxycholic Acid co-treated with Chenodeoxycholic Acid co-treated with Glycodeoxycholic Acid co-treated with Glycocholic Acid co-treated with Acetaminophen] results in decreased expression of CYP7B1 mRNA (PMID 33819548)
- [Glycochenodeoxycholic Acid co-treated with Deoxycholic Acid co-treated with Chenodeoxycholic Acid co-treated with Glycodeoxycholic Acid co-treated with Glycocholic Acid co-treated with Atazanavir Sulfate] results in decreased expression of CYP7B1 mRNA (PMID 33819548)
- [Glycochenodeoxycholic Acid co-treated with Deoxycholic Acid co-treated with Chenodeoxycholic Acid co-treated with Glycodeoxycholic Acid co-treated with Glycocholic Acid co-treated with Cyclosporine] results in decreased expression of CYP7B1 mRNA (PMID 33819548)
- [Glycochenodeoxycholic Acid co-treated with Deoxycholic Acid co-treated with Chenodeoxycholic Acid co-treated with Glycodeoxycholic Acid co-treated with Glycocholic Acid co-treated with nefazodone] results in decreased expression of CYP7B1 mRNA (PMID 33819548)
- [Glycochenodeoxycholic Acid co-treated with Deoxycholic Acid co-treated with Chenodeoxycholic Acid co-treated with Glycodeoxycholic Acid co-treated with Glycocholic Acid co-treated with Tartrazine] results in decreased expression of CYP7B1 mRNA (PMID 33819548)
- [Glycochenodeoxycholic Acid co-treated with Deoxycholic Acid co-treated with Chenodeoxycholic Acid co-treated with Glycodeoxycholic Acid co-treated with Glycocholic Acid co-treated with 6-hydroxy-5-((p- sulfophenyl)azo)-2-naphthalenesulfonic acid disodium salt] results in decreased expression of CYP8B1 mRNA (PMID 33819548)
- [Glycochenodeoxycholic Acid co-treated with Deoxycholic Acid co-treated with Chenodeoxycholic Acid co-treated with Glycodeoxycholic Acid co-treated with Glycocholic Acid co-treated with Acetaminophen] results in decreased expression of CYP8B1 mRNA (PMID 33819548)
- [Glycochenodeoxycholic Acid co-treated with Deoxycholic Acid co-treated with Chenodeoxycholic Acid co-treated with Glycodeoxycholic Acid co-treated with Glycocholic Acid co-treated with Atazanavir Sulfate] results in decreased expression of CYP8B1 mRNA (PMID 33819548)
- [Glycochenodeoxycholic Acid co-treated with Deoxycholic Acid co-treated with Chenodeoxycholic Acid co-treated with Glycodeoxycholic Acid co-treated with Glycocholic Acid co-treated with Cyclosporine] results in decreased expression of CYP8B1 mRNA (PMID 33819548)
- [Glycochenodeoxycholic Acid co-treated with Deoxycholic Acid co-treated with Chenodeoxycholic Acid co-treated with Glycodeoxycholic Acid co-treated with Glycocholic Acid co-treated with nefazodone] results in decreased expression of CYP8B1 mRNA (PMID 33819548)
- [Glycochenodeoxycholic Acid co-treated with Deoxycholic Acid co-treated with Chenodeoxycholic Acid co-treated with Glycodeoxycholic Acid co-treated with Glycocholic Acid co-treated with Tartrazine] results in decreased expression of CYP8B1 mRNA (PMID 33819548)
- [Glycochenodeoxycholic Acid co-treated with Deoxycholic Acid co-treated with Chenodeoxycholic Acid co-treated with Glycodeoxycholic Acid co-treated with Glycocholic Acid] results in decreased expression of CYP8B1 mRNA (PMID 33819548)
- [6-hydroxy-5-((p- sulfophenyl)azo)-2-naphthalenesulfonic acid disodium salt co-treated with Glycochenodeoxycholic Acid co-treated with Deoxycholic Acid co-treated with Chenodeoxycholic Acid co-treated with Glycodeoxycholic Acid co-treated with Glycocholic Acid] results in increased expression of DCLK1 mRNA (PMID 34589561)
- [6-hydroxy-5-((p- sulfophenyl)azo)-2-naphthalenesulfonic acid disodium salt co-treated with Glycochenodeoxycholic Acid co-treated with Deoxycholic Acid co-treated with Chenodeoxycholic Acid co-treated with Glycodeoxycholic Acid co-treated with Glycocholic Acid] results in decreased expression of DCN mRNA (PMID 34589561)
- [Acetaminophen co-treated with Glycochenodeoxycholic Acid co-treated with Deoxycholic Acid co-treated with Chenodeoxycholic Acid co-treated with Glycodeoxycholic Acid co-treated with Glycocholic Acid] results in increased expression of DDIT3 mRNA (PMID 34589561)
- [Atazanavir Sulfate co-treated with Glycochenodeoxycholic Acid co-treated with Deoxycholic Acid co-treated with Chenodeoxycholic Acid co-treated with Glycodeoxycholic Acid co-treated with Glycocholic Acid] results in increased expression of DDIT3 mRNA (PMID 32152650)
- [Cyclosporine co-treated with Glycochenodeoxycholic Acid co-treated with Deoxycholic Acid co-treated with Chenodeoxycholic Acid co-treated with Glycodeoxycholic Acid co-treated with Glycocholic Acid] results in increased expression of DDIT3 mRNA (PMID 32152650)
- [nefazodone co-treated with Glycochenodeoxycholic Acid co-treated with Deoxycholic Acid co-treated with Chenodeoxycholic Acid co-treated with Glycodeoxycholic Acid co-treated with Glycocholic Acid] results in increased expression of DDIT3 mRNA (PMID 32152650)
- [Glycochenodeoxycholic Acid co-treated with Deoxycholic Acid co-treated with Chenodeoxycholic Acid co-treated with Glycodeoxycholic Acid co-treated with Glycocholic Acid] results in increased expression of DHRS9 mRNA (PMID 34589561)
- [Triclosan co-treated with Glycochenodeoxycholic Acid co-treated with Deoxycholic Acid co-treated with Chenodeoxycholic Acid co-treated with Glycodeoxycholic Acid co-treated with Glycocholic Acid] results in increased expression of DHRS9 mRNA (PMID 34589561)
- [6-hydroxy-5-((p- sulfophenyl)azo)-2-naphthalenesulfonic acid disodium salt co-treated with Glycochenodeoxycholic Acid co-treated with Deoxycholic Acid co-treated with Chenodeoxycholic Acid co-treated with Glycodeoxycholic Acid co-treated with Glycocholic Acid] results in decreased expression of DLGAP5 mRNA (PMID 34589561)
- [Cyclosporine co-treated with Glycochenodeoxycholic Acid co-treated with Deoxycholic Acid co-treated with Chenodeoxycholic Acid co-treated with Glycodeoxycholic Acid co-treated with Glycocholic Acid] results in increased expression of DNAJB1 mRNA (PMID 32152650)
- [nefazodone co-treated with Glycochenodeoxycholic Acid co-treated with Deoxycholic Acid co-treated with Chenodeoxycholic Acid co-treated with Glycodeoxycholic Acid co-treated with Glycocholic Acid] results in increased expression of DNAJB1 mRNA (PMID 32152650)
- [Cyclosporine co-treated with Glycochenodeoxycholic Acid co-treated with Deoxycholic Acid co-treated with Chenodeoxycholic Acid co-treated with Glycodeoxycholic Acid co-treated with Glycocholic Acid] results in increased expression of DNAJB11 mRNA (PMID 32152650)
- [nefazodone co-treated with Glycochenodeoxycholic Acid co-treated with Deoxycholic Acid co-treated with Chenodeoxycholic Acid co-treated with Glycodeoxycholic Acid co-treated with Glycocholic Acid] results in increased expression of DNAJB11 mRNA (PMID 32152650)
- [Cyclosporine co-treated with Glycochenodeoxycholic Acid co-treated with Deoxycholic Acid co-treated with Chenodeoxycholic Acid co-treated with Glycodeoxycholic Acid co-treated with Glycocholic Acid] results in increased expression of DNAJB6 mRNA (PMID 32152650)
- [Cyclosporine co-treated with Glycochenodeoxycholic Acid co-treated with Deoxycholic Acid co-treated with Chenodeoxycholic Acid co-treated with Glycodeoxycholic Acid co-treated with Glycocholic Acid] results in increased expression of DNAJB9 mRNA (PMID 32152650)
- [Glycochenodeoxycholic Acid co-treated with Deoxycholic Acid co-treated with Chenodeoxycholic Acid co-treated with Glycodeoxycholic Acid co-treated with Glycocholic Acid co-treated with Acetaminophen] results in increased expression of DNAJB9 mRNA (PMID 33819548)
- [Glycochenodeoxycholic Acid co-treated with Deoxycholic Acid co-treated with Chenodeoxycholic Acid co-treated with Glycodeoxycholic Acid co-treated with Glycocholic Acid co-treated with Atazanavir Sulfate] results in increased expression of DNAJB9 mRNA (PMID 33819548)
- [Glycochenodeoxycholic Acid co-treated with Deoxycholic Acid co-treated with Chenodeoxycholic Acid co-treated with Glycodeoxycholic Acid co-treated with Glycocholic Acid co-treated with Cyclosporine] results in increased expression of DNAJB9 mRNA (PMID 33819548)
- [Glycochenodeoxycholic Acid co-treated with Deoxycholic Acid co-treated with Chenodeoxycholic Acid co-treated with Glycodeoxycholic Acid co-treated with Glycocholic Acid co-treated with nefazodone] results in increased expression of DNAJB9 mRNA (PMID 33819548)
- [Glycochenodeoxycholic Acid co-treated with Deoxycholic Acid co-treated with Chenodeoxycholic Acid co-treated with Glycodeoxycholic Acid co-treated with Glycocholic Acid co-treated with Tartrazine] results in decreased expression of DNAJB9 mRNA (PMID 33819548)
- [nefazodone co-treated with Glycochenodeoxycholic Acid co-treated with Deoxycholic Acid co-treated with Chenodeoxycholic Acid co-treated with Glycodeoxycholic Acid co-treated with Glycocholic Acid] results in increased expression of DNAJB9 mRNA (PMID 32152650)
- [Cyclosporine co-treated with Glycochenodeoxycholic Acid co-treated with Deoxycholic Acid co-treated with Chenodeoxycholic Acid co-treated with Glycodeoxycholic Acid co-treated with Glycocholic Acid] results in increased expression of DNAJC1 mRNA (PMID 32152650)
- [nefazodone co-treated with Glycochenodeoxycholic Acid co-treated with Deoxycholic Acid co-treated with Chenodeoxycholic Acid co-treated with Glycodeoxycholic Acid co-treated with Glycocholic Acid] results in increased expression of DNAJC1 mRNA (PMID 32152650)
- [Atazanavir Sulfate co-treated with Glycochenodeoxycholic Acid co-treated with Deoxycholic Acid co-treated with Chenodeoxycholic Acid co-treated with Glycodeoxycholic Acid co-treated with Glycocholic Acid] results in increased expression of DNAJC10 mRNA (PMID 32152650)
- [Cyclosporine co-treated with Glycochenodeoxycholic Acid co-treated with Deoxycholic Acid co-treated with Chenodeoxycholic Acid co-treated with Glycodeoxycholic Acid co-treated with Glycocholic Acid] results in increased expression of DNAJC10 mRNA (PMID 32152650)
- [Glycochenodeoxycholic Acid co-treated with Deoxycholic Acid co-treated with Chenodeoxycholic Acid co-treated with Glycodeoxycholic Acid co-treated with Glycocholic Acid co-treated with 6-hydroxy-5-((p- sulfophenyl)azo)-2-naphthalenesulfonic acid disodium salt] results in decreased expression of DNAJC10 mRNA (PMID 33819548)
- [Glycochenodeoxycholic Acid co-treated with Deoxycholic Acid co-treated with Chenodeoxycholic Acid co-treated with Glycodeoxycholic Acid co-treated with Glycocholic Acid co-treated with Acetaminophen] results in increased expression of DNAJC10 mRNA (PMID 33819548)
- [Glycochenodeoxycholic Acid co-treated with Deoxycholic Acid co-treated with Chenodeoxycholic Acid co-treated with Glycodeoxycholic Acid co-treated with Glycocholic Acid co-treated with Tartrazine] results in increased expression of DNAJC10 mRNA (PMID 33819548)
- [Glycochenodeoxycholic Acid co-treated with Deoxycholic Acid co-treated with Chenodeoxycholic Acid co-treated with Glycodeoxycholic Acid co-treated with Glycocholic Acid co-treated with Triclosan] results in increased expression of DNAJC10 mRNA (PMID 33819548)
- [nefazodone co-treated with Glycochenodeoxycholic Acid co-treated with Deoxycholic Acid co-treated with Chenodeoxycholic Acid co-treated with Glycodeoxycholic Acid co-treated with Glycocholic Acid] results in increased expression of DNAJC10 mRNA (PMID 32152650)
- [Glycochenodeoxycholic Acid co-treated with Deoxycholic Acid co-treated with Chenodeoxycholic Acid co-treated with Glycodeoxycholic Acid co-treated with Glycocholic Acid co-treated with Atazanavir Sulfate] results in increased expression of DNAJC12 mRNA (PMID 33819548)
- [Glycochenodeoxycholic Acid co-treated with Deoxycholic Acid co-treated with Chenodeoxycholic Acid co-treated with Glycodeoxycholic Acid co-treated with Glycocholic Acid co-treated with Cyclosporine] results in increased expression of DNAJC12 mRNA (PMID 33819548)
- [Glycochenodeoxycholic Acid co-treated with Deoxycholic Acid co-treated with Chenodeoxycholic Acid co-treated with Glycodeoxycholic Acid co-treated with Glycocholic Acid co-treated with nefazodone] results in increased expression of DNAJC12 mRNA (PMID 33819548)
- [Cyclosporine co-treated with Glycochenodeoxycholic Acid co-treated with Deoxycholic Acid co-treated with Chenodeoxycholic Acid co-treated with Glycodeoxycholic Acid co-treated with Glycocholic Acid] results in increased expression of DNAJC16 mRNA (PMID 32152650)
- [Cyclosporine co-treated with Glycochenodeoxycholic Acid co-treated with Deoxycholic Acid co-treated with Chenodeoxycholic Acid co-treated with Glycodeoxycholic Acid co-treated with Glycocholic Acid] results in increased expression of DNAJC18 mRNA (PMID 32152650)
- [Glycochenodeoxycholic Acid co-treated with Deoxycholic Acid co-treated with Chenodeoxycholic Acid co-treated with Glycodeoxycholic Acid co-treated with Glycocholic Acid co-treated with 6-hydroxy-5-((p- sulfophenyl)azo)-2-naphthalenesulfonic acid disodium salt] results in decreased expression of DNAJC18 mRNA (PMID 33819548)
- [Glycochenodeoxycholic Acid co-treated with Deoxycholic Acid co-treated with Chenodeoxycholic Acid co-treated with Glycodeoxycholic Acid co-treated with Glycocholic Acid co-treated with Tartrazine] results in increased expression of DNAJC18 mRNA (PMID 33819548)
- [nefazodone co-treated with Glycochenodeoxycholic Acid co-treated with Deoxycholic Acid co-treated with Chenodeoxycholic Acid co-treated with Glycodeoxycholic Acid co-treated with Glycocholic Acid] results in increased expression of DNAJC18 mRNA (PMID 32152650)
- [Cyclosporine co-treated with Glycochenodeoxycholic Acid co-treated with Deoxycholic Acid co-treated with Chenodeoxycholic Acid co-treated with Glycodeoxycholic Acid co-treated with Glycocholic Acid] results in decreased expression of DNAJC19 mRNA (PMID 32152650)
- [nefazodone co-treated with Glycochenodeoxycholic Acid co-treated with Deoxycholic Acid co-treated with Chenodeoxycholic Acid co-treated with Glycodeoxycholic Acid co-treated with Glycocholic Acid] results in decreased expression of DNAJC19 mRNA (PMID 32152650)
- [Cyclosporine co-treated with Glycochenodeoxycholic Acid co-treated with Deoxycholic Acid co-treated with Chenodeoxycholic Acid co-treated with Glycodeoxycholic Acid co-treated with Glycocholic Acid] results in increased expression of DNAJC21 mRNA (PMID 32152650)
- [nefazodone co-treated with Glycochenodeoxycholic Acid co-treated with Deoxycholic Acid co-treated with Chenodeoxycholic Acid co-treated with Glycodeoxycholic Acid co-treated with Glycocholic Acid] results in decreased expression of DNAJC21 mRNA (PMID 32152650)
- [Cyclosporine co-treated with Glycochenodeoxycholic Acid co-treated with Deoxycholic Acid co-treated with Chenodeoxycholic Acid co-treated with Glycodeoxycholic Acid co-treated with Glycocholic Acid] results in increased expression of DNAJC3 mRNA (PMID 32152650)
- [nefazodone co-treated with Glycochenodeoxycholic Acid co-treated with Deoxycholic Acid co-treated with Chenodeoxycholic Acid co-treated with Glycodeoxycholic Acid co-treated with Glycocholic Acid] results in increased expression of DNAJC3 mRNA (PMID 32152650)
- [Cyclosporine co-treated with Glycochenodeoxycholic Acid co-treated with Deoxycholic Acid co-treated with Chenodeoxycholic Acid co-treated with Glycodeoxycholic Acid co-treated with Glycocholic Acid] results in increased expression of DNAJC6 mRNA (PMID 32152650)
- [nefazodone co-treated with Glycochenodeoxycholic Acid co-treated with Deoxycholic Acid co-treated with Chenodeoxycholic Acid co-treated with Glycodeoxycholic Acid co-treated with Glycocholic Acid] results in increased expression of DNAJC6 mRNA (PMID 32152650)
